# TTN mutation
KEGG variant 7273v1, Homo sapiens
Type: Loss of function
Gene: TTN  titin isoform N2BA

## Variations
mutations; OmimVar: 188840

## Networks
Cytoskeleton in muscle cells (nt06539)

## Diseases
Dilated cardiomyopathy (H00294)
Limb-girdle muscular dystrophy (H00593)
Myofibrillar myopathies (H00595)
Congenital myopathy (H01810)

## References
Savarese M et al. Increasing Role of Titin Mutations in Neuromuscular Disorders. J Neuromuscul Dis 3:293-308 (2016) doi:10.3233/JND-160158
Tharp CA et al. The Giant Protein Titin's Role in Cardiomyopathy: Genetic, Transcriptional, and Post-translational Modifications of TTN and Their Contribution to Cardiac  Disease. Front Physiol 10:1436 (2019) doi:10.3389/fphys.2019.01436
Tasca G and Udd B. Hereditary myopathy with early respiratory failure (HMERF): Still rare, but common enough. Neuromuscul Disord 28:268-276 (2018) doi:10.1016/j.nmd.2017.12.002
Satoh M et al. Structural analysis of the titin gene in hypertrophic cardiomyopathy: identification of a novel disease gene. Biochem Biophys Res Commun 262:411-7 (1999) doi:10.1006/bbrc.1999.1221
